# T-cell, immune regulator 1, ATPase, H+ transporting, lysosomal V0 subunit A3 (T-cell, immune regulator 1, ATPase, H+ transporting, lysosomal V0 subunit A3, isoform CRA_c) (gene TCIRG1, UniProt Q13488, HMDBP09531, locus 11q13.2)

Organism: Homo sapiens
Type: enzyme
General function: Energy production and conversion
Domains: V_ATPase_I (PF01496)

## Associated metabolites
Adenosine triphosphate; ADP; Phosphate; Water

## Gene Ontology
Component: cell; membrane
Process: proton transport; physiological process; hydrogen transport; transport; cellular physiological process

## References
PMID 12477932